Organism: Homo sapiens
Source: PhosphoSitePlus regulatory sites

Modified sites with a known effect (1):
- S18 phosphorylation: KAGEQQLsEPEDMEM | function: protein stabilization; enzymatic activity, induced | process: cell cycle regulation; DNA repair, inhibited; signaling pathway regulation | note: inhibits ubiquitination and induces stability of itself and mdm2 and induces degradation of p53, regulates DNA damage signal transduction pathway | PMID 22361354; 28418900

Protein: USP7 (ubiquitin specific peptidase 7)
Protein type: DEUBIQUITINASE; EC 3.4.19.12; Protease; Ubiquitin conjugating system; Ubiquitin-specific protease
UniProt: Q93009
